Physostigmine
Canis lupus familiaris, Comparative Toxicogenomics Database, MeSH D010830

Effects on cell and tissue processes:
- Physostigmine results in decreased glycogen catabolic process, in Heart Ventricles (PMID 5040657)
